Curated chemical-gene interactions, Comparative Toxicogenomics Database
Organism: Homo sapiens

The compound results in increased expression of protein:
- CD40 (PMID 16299289)

Interactions in context:
- [the compound co-treated with Acetylmuramyl-Alanyl-Isoglutamine] results in increased expression of CD40 protein (PMID 16299289)
- [the compound co-treated with heptanoyl-gamma-D-glutamyl-L-meso-diaminopimelyl-D-alanine] results in increased expression of CD40 protein (PMID 16299289)

Compound: 2,3-bis(palmitoyloxy)-2-propyl-N-palmitoyl-cysteinyl-seryl-seryl-asparaginyl-alanine (MeSH C038293)
